A pathway curated in 1 organisms.

Members:
- Epi-isozizaene synthase (EC 4.2.3.37), 1 protein: (2E,6E)-farnesyl diphosphate = (+)-epi-isozizaene + diphosphate

Pathway: epi-isozizaene biosynthesis (sesquiterpene biosynthesis).
